EC 3.1.1.20: tannase (BRENDA) (part 9 of 13)
Reaction: digallate + H2O = 2 gallate

Molecular weight:
- 100000 Da (1 * 50000 + 1 * 75000 + 1 * 100000, SDS-PAGE); Aspergillus niger [Mata-Gomez 2009]
- 100000 Da (purified tannase without 2-mercaptoethanol, SDS-PAGE); Aspergillus oryzae [Yu 2008]
- 100000 Da (x * 100000, SDS-PAGE, x * 31000 + x * 34000, SDS-PAGE after treatment with N-glycosidase F, x * 90000, mass spectrometry); Aspergillus oryzae [Zhong 2004]
- 101000 Da (x * 101000, SDS-PAGE); Aspergillus awamori [Chhokar 2010a]
- 102000 Da (x * 102000 + x * 83000); Aspergillus sp. [Li 2006]
- 102000 Da (x * 102000, SDS-PAGE, x * 83000, SDS-PAGE); Aspergillus niger [Bhardwaj 2003]
- 102000 Da (x * 102000, enzyme produced under solid-state fermentation, SDS-PAGE); Aspergillus niger [Renovato 2011]
- 105000 Da (x * 105000, enzyme produced under submerged fermentation, SDS-PAGE); Aspergillus niger [Renovato 2011]
- 106000 Da (gel filtration and native PAGE); Aspergillus oryzae [Abdel-Naby 2016]
- 120000 Da (2 * 120000, SDS-PAGE); Candida sp. (in: Saccharomycetales) [Aoki 1976a]
- 149800 Da (PAGE); Paecilomyces variotii [Mahendran 2006]
- 150000 Da (can exist as tetramer or dimer, gel fitration); Quercus robur [Niehaus 1997]
- 150000 Da (purified enzyme); Fusarium subglutinans [Hamdy 2008]
- 155000 Da (2 * 155000, gel filtration); Talaromyces variabilis [Sharma 2008]
- 155000 Da (isozymes TAH I and TAH II, gel filtration); Hypocreales sp. [Kasieczka-Burnecka 2007]
- 155000 Da (x * 155000, SDS-PAGE); Hypocreales sp. [Yao 2014b]
- 158000 Da (2 * 158000, SDS-PAGE); Talaromyces variabilis [Sharma 2007, Sharma 2008]
- 158000 Da (x * 158000, SDS-PAGE); Talaromyces variabilis [Yao 2014b]
- 163000 Da (gel filtration); Trametes elegans [Ordonez 2011]
- 163000 Da (x * 163000, SDS-PAGE); Trametes elegans [Yao 2014b]
- 168000 Da (x * 168000, SDS-PAGE); Aspergillus niger [Sabu 2005, Yao 2014b]
- 180000 Da; Streptomyces sp. [Roy 2018]
- 180000 Da (x * 90000, SDS-PAGE, x * 180000, SDS-PAGE); Aspergillus niger [Ramirez-Coronel 2003]
- 186000 Da; Aspergillus niger [Aguilar 2001]
- 186000 Da (glycoprotein containing 43% sugars, nondenaturing PAGE); Aspergillus niger [Barthomeuf 1994]
- 192300 Da (sedimentation equilibrium); Aspergillus flavus [Adachi 1968]
- 194000 Da (sedimentation diffusion); Aspergillus flavus [Adachi 1968]
- 200000 Da (gel filtration); Aspergillus oryzae [Iibuchi 1968]
- 218000 Da (x * 218000, SDS-PAGE); Aspergillus phoenicis [Yao 2014b]
- 230000 Da (gel filtration); Aspergillus awamori [Beena 2011, Beena 2010]
- 250000 Da (gel filtration); Candida sp. (in: Saccharomycetales) [Aoki 1976a]
- 290000 Da (strain AO1, glycoprotein containing 22.7% sugars, a hetero-octamer with four pairs of two subunits, sedimentation equilibrium); Aspergillus oryzae [Hatamoto 1996]
- 30000 Da (1 * 33000 + 1 * 30000, purified tannase digested with N-glycosidase F and loaded with 2-mercaptoethanol, SDS-PAGE); Aspergillus oryzae [Yu 2008]
- 30000 Da (x * 30000 + x * 33000, four pairs of two subunits form a hetero-oligomer of a about 300000 Da native tannase, SDS-PAGE); Aspergillus oryzae [Hatamoto 1996]
- 300000 Da (can exist as tetramer or dimer, gel fitration); Quercus robur [Niehaus 1997]
- 302000 Da (gel filtration); Aspergillus nidulans [Goncalves 2011]
- 302000 Da (x * 302000, SDS-PAGE); Aspergillus nidulans [Yao 2014b]
- 31000 Da (x * 100000, SDS-PAGE, x * 31000 + x * 34000, SDS-PAGE after treatment with N-glycosidase F, x * 90000, mass spectrometry); Aspergillus oryzae [Zhong 2004]
- 31000 Da (x * 31000, SDS-PAGE); Enterobacter cloacae [Jana 2014]
- 310000 Da; Aspergillus niger [Yu 2003]
- 310000 Da (gel filtration); Talaromyces variabilis [Sharma 2007, Sharma 2008]
- 310000 Da (strain AO1, glycoprotein containing 22.7% sugars, a hetero-octamer with four pairs of two subunits, gel filtration); Aspergillus oryzae [Hatamoto 1996]
- 320000 Da (native endogenous and recombinant tannases, gel filtration); Blastobotrys adeninivorans [Boeer 2009]
- 320000 Da (x * 320000, SDS-PAGE); Blastobotrys adeninivorans [Yao 2014b]
- 33000 Da (1 * 33000 + 1 * 30000, purified tannase digested with N-glycosidase F and loaded with 2-mercaptoethanol, SDS-PAGE); Aspergillus oryzae [Yu 2008]
- 33000 Da (x * 30000 + x * 33000, four pairs of two subunits form a hetero-oligomer of a about 300000 Da native tannase, SDS-PAGE); Aspergillus oryzae [Hatamoto 1996]
- 34000 Da (x * 100000, SDS-PAGE, x * 31000 + x * 34000, SDS-PAGE after treatment with N-glycosidase F, x * 90000, mass spectrometry); Aspergillus oryzae [Zhong 2004]
- 37800 Da (6 * 37800, SDS-PAGE); Aspergillus awamori [Beena 2011, Beena 2010]
- 40000 Da (x * 40000, isozyme TAH I, SDS-PAGE, x * 46000, isozyme TAH II, SDS-PAGE); Hypocreales sp. [Kasieczka-Burnecka 2007]
- 43000 Da (1 * 97000 + 1 * 43000, SDS-PAGE); Penicillium chrysogenum [Gayen 2013]
- 45000 Da (3 * 45000, SDS-PAGE); Paecilomyces variotii [Mahendran 2006]
- 45000 Da (purified tannase with 2-mercaptoethanol, SDS-PAGE); Aspergillus oryzae [Yu 2008]
- 45000 Da (x * 45000, SDS-PAGE); Paecilomyces variotii [Yao 2014b]
- 45800 Da (2 * 45800 + 2 * 52000, SDS-PAGE); Aspergillus nidulans [Goncalves 2011]
- 46000 Da (x * 40000, isozyme TAH I, SDS-PAGE, x * 46000, isozyme TAH II, SDS-PAGE); Hypocreales sp. [Kasieczka-Burnecka 2007]
- 46500 Da (x * 46500, SDS-PAGE); Klebsiella pneumoniae [Jana 2014]
- 50000 Da (1 * 50000 + 1 * 75000 + 1 * 100000, SDS-PAGE); Aspergillus niger [Mata-Gomez 2009]
- 50000 Da (3 * 50000, SDS-PAGE); Trametes elegans [Ordonez 2011]
- 50000 Da (SDS-PAGE); Lactiplantibacillus plantarum [Iwamoto 2008]
- 50000 Da (x * 50000, SDS-PAGE); Lactiplantibacillus pentosus, Lactiplantibacillus plantarum, Lactiplantibacillus paraplantarum [Ueda 2014, Yao 2014b]
- 50700 Da (deduced from the amino acid sequence); Lactiplantibacillus plantarum [Iwamoto 2008]
- 50700 Da (x * 50700, SDS-PAGE); Lactiplantibacillus plantarum [Jana 2014]
- 50777 Da (1 or 2 * 50777, the tannase exists as both a dimer and a monomer in solution, calculated from amino acid sequence); Lactiplantibacillus plantarum [Wu 2013]
- 52000 Da (2 * 45800 + 2 * 52000, SDS-PAGE); Aspergillus nidulans [Goncalves 2011]
- 52000 Da (x * 52000); Bacillus subtilis [Jana 2014]
- 52980 Da (x * 52980, calculated from amino acid sequence); Streptococcus gallolyticus [Jimenez 2014b]
- 53000 Da (2 * 53000, SDS-PAGE); Aspergillus niger [Barthomeuf 1994]
- 55000 Da (4 * 80000, denatured endogenous and recombinant tannases, SDS-PAGE. 4 * 55000, deglycosylated endogenous and recombinant tannases, SDS-PAGE); Blastobotrys adeninivorans [Boeer 2009]
- 55000 Da (gel filtration); uncultured bacterium [Yao 2011]
- 55000 Da (x * 55000, SDS-PAGE); Escherichia coli [Jana 2014]
- 59000 Da (x * 59000, SDS-PAGE); Selenomonas ruminantium [Skene 1995, Jana 2014]
- 60000 Da (x * 60000, SDS-PAGE); Rhodococcus sp. [Jana 2014]
- 60340 Da (gel filtration); Aspergillus fumigatus [Cavalcanti 2018]
- 61000 Da (mature enzyme, calculated from the ORF); Blastobotrys adeninivorans [Boeer 2009]
- 66620 Da (gel filtration); Kluyveromyces marxianus [Mahmoud 2018]
- 67000 Da (x * 67000, SDS-PAGE); Lactiplantibacillus plantarum [Jimenez 2014a]
- 75000 Da (1 * 50000 + 1 * 75000 + 1 * 100000, SDS-PAGE); Aspergillus niger [Mata-Gomez 2009]
- 75000 Da (2 * 75000, SDS-PAGE, can exist as dimer or tetramer); Quercus robur [Niehaus 1997]
- 75000 Da (4 * 75000, SDS-PAGE, can exist as dimer or tetramer); Quercus robur [Niehaus 1997]
- 80000 Da (4 * 80000, denatured endogenous and recombinant tannases, SDS-PAGE. 4 * 55000, deglycosylated endogenous and recombinant tannases, SDS-PAGE); Blastobotrys adeninivorans [Boeer 2009]
- 83000 Da (x * 102000 + x * 83000); Aspergillus sp. [Li 2006]
- 83000 Da (x * 102000, SDS-PAGE, x * 83000, SDS-PAGE); Aspergillus niger [Bhardwaj 2003]
- 85000 Da (x * 85000, SDS-PAGE); Aspergillus ochraceus [Yao 2014b]
- 87300 Da (x * 87300, SDS-PAGE); Paecilomyces variotii [Battestin 2007b]
- 90000 Da (x * 100000, SDS-PAGE, x * 31000 + x * 34000, SDS-PAGE after treatment with N-glycosidase F, x * 90000, mass spectrometry); Aspergillus oryzae [Zhong 2004]
- 90000 Da (x * 90000, SDS-PAGE); Enterobacter sp. [Sharma 2011, Jana 2014, Yao 2014b]
- 90000 Da (x * 90000, SDS-PAGE, x * 180000, SDS-PAGE); Aspergillus niger [Ramirez-Coronel 2003]
- 97000 Da (1 * 97000 + 1 * 43000, SDS-PAGE); Penicillium chrysogenum [Gayen 2013]

pH optimum:
- 2 (two pH optima are observed for maximal activity, one at pH 2.0 and the other at a pH 8.0); Aspergillus awamori [Beena 2011]
- 2 (two pH optima, pH 2.0 and pH 8.0, are recorded); Aspergillus awamori [Beena 2010]
- 4 (a minor secondary peak at pH 4.0 is found in both enzymes produced under solid-state and submerged fermentations with 70% of tannase activation); Aspergillus niger [Renovato 2011]
- 4 (assay at); Aspergillus oryzae [Koseki 2017]
- 4-5 (native enzyme); Aspergillus oryzae [Mizuno 2014]
- 4.3-5 (potassium phosphate/citrate buffer); Quercus robur [Niehaus 1997]
- 4.5; Bacillus cereus, Aspergillus oryzae, Aspergillus japonicus [Mondal 2001, Abdel-Nabey 2011, Jana 2014, Yao 2014b]
- 4.5 (immobilized enzyme); Aspergillus oryzae [Abdel-Naby 1999]
- 4.5 (optimal pH for enzyme production); Rhizopus arrhizus [Mukherjee 2004]
- 4.5 (optimum 1); Kluyveromyces marxianus [Mahmoud 2018]
- 4.5-6.5; Paecilomyces variotii [Battestin 2007b]
- 5; Aspergillus flavus, Aspergillus versicolor, Penicillium charlesii, Aspergillus awamori, Talaromyces variabilis, Lactiplantibacillus plantarum, Aspergillus foetidus, Aspergillus niger, Aspergillus tamarii, Lysinibacillus sphaericus, Aspergillus nidulans, Penicillium chrysogenum, Bacillus subtilis, Aspergillus ochraceus, Aspergillus aculeatus, Aspergillus fumigatus [Batra 2005a, Batra 2005b, Mahapatra 2005, Sharma 2007, Rodriguez 2008, Mukherjee 2007, Yu 2007, Sharma 2008, Costa 2008, Raghuwanshi 2011, Goncalves 2011, Gayen 2013, Jana 2014, Yao 2014b, Zhang 2014, Cavalcanti 2018]
- 5 (assay at); Talaromyces variabilis, Aspergillus aculeatus, Bacillus licheniformis, Aureobasidium pullulans [Saxena 2004, Banerjee 2007a, Mohapatra 2007, Banerjee 2007b]
- 5 (enzyme from co-culture with Aspergillus foetidus, the tannase needs an acidic environment to be active); Rhizopus arrhizus [Mukherjee 2006]
- 5 (enzyme from co-culture with Rhizopus oryzae, the tannase needs an acidic environment to be active); Aspergillus foetidus [Mukherjee 2006]
- 5 (esterase activity); Aspergillus niger [Aguilar 2001]
- 5 (free enzyme); Aspergillus niger [Yu 2003]
- 5 (intra- and extracellular enzyme form); Aspergillus aculeatus [Banerjee 2001]
- 5 (intracellular enzyme of the submerged fermentation); Aspergillus niger [Lekha 1994]
- 5 (maximal cell growth and enzyme production in vivo); Bacillus licheniformis [Mondal 2000]
- 5 (optimal pH for enzyme production); Aspergillus foetidus [Mukherjee 2004]
- 5 (purified enzyme); Aspergillus oryzae [Mizuno 2014]
- 5 (recombinant enzyme); Aspergillus niger [Fuentes-Garibay 2015]
- 5-5.5; Aspergillus flavus [Aguilar 2001]
- 5-5.5 (methyl gallate as substrate); Aspergillus flavus [Yamada 1968a]
- 5-6; Penicillium chrysogenum [Rajakumar 1983]
- 5-6 (submerged fermentation of Aspergillus); Aspergillus niger [Rana 2005]
- 5-6.5 (solid-state fermentation of Aspergillus); Aspergillus niger [Rana 2005]
- 5-8; Lactiplantibacillus plantarum [Jana 2014]
- 5.5; Corynebacterium sp., Klebsiella pneumoniae, Paenibacillus polymyxa, Aspergillus oryzae, Aspergillus awamori, Aspergillus heteromorphus, Enterobacter sp., Penicillium sp., Enterobacter cloacae, Hypocreales sp., Trametes elegans [Deschamps 1983, Iibuchi 1968, Chhokar 2010a, Chhokar 2010b, Sharma 2011, Zakipour-Molkabadi 2013, Jana 2014, Yao 2014b, Abdel-Naby 2016]
- 5.5 (assay at); Lactiplantibacillus plantarum, Aspergillus niger, Aspergillus flavus, Penicillium sp., Fusarium sp., Trichoderma sp., Klebsiella pneumoniae subsp. pneumoniae [Ayed 2002, Murugan 2007, Kumar 2016]
- 5.5 (at 37°C); Trametes elegans [Ordonez 2011]
- 5.5 (extracellular enzyme produced in the solid-state fermentation); Aspergillus niger [Lekha 1994]
- 5.5 (free enzyme); Aspergillus oryzae [Abdel-Naby 1999]
- 5.5 (isozymes TAH I and TAH II); Hypocreales sp. [Kasieczka-Burnecka 2007]
- 5.5 (strain PKL-104); Aspergillus niger [Aguilar 2001]
- 5.5-6; Aspergillus fischeri, Aspergillus oryzae [Aguilar 2001]
- 5.5-6.5 (liquid-surface fermentation of Aspergillus); Aspergillus niger [Rana 2005]
- 5.7-5.8; Bacillus licheniformis [Li 2006]
- 5.7-6 (endogenous and recombinant tannases); Blastobotrys adeninivorans [Boeer 2009]
- 5.8; Bacillus licheniformis [Yao 2014b]
- 5.8 (maximal enzyme activity in vitro with partially purified enzyme); Bacillus licheniformis [Mondal 2000]
- 6; Candida sp. (in: Saccharomycetales), Aspergillus niger, Aspergillus fumigatus, Penicillium restrictum, Aspergillus ficuum, Aspergillus foetidus, Lactiplantibacillus plantarum, Rhodococcus sp., Paecilomyces variotii, Aspergillus phoenicis, Blastobotrys adeninivorans, Streptomyces sp., Klebsiella pneumoniae, Klebsiella variicola [Aoki 1976b, Ramirez-Coronel 2003, Sabu 2005, Batra 2005b, Lu 2007, Naidu 2008a, Lu 2008, Jimenez 2014a, Jana 2014, Yao 2014b, Roy 2018, Sharma 2017]
- 6 (at 30°C); Aspergillus niger [Ramos 2011]
- 6 (at 30°C, using methyl 3,4,5-trihydroxybenzoate as substrate); Aspergillus niger [Mata-Gomez 2009]
- 6 (immobilized enzyme); Aspergillus niger [Yu 2003]
- 6 (maximum tannase activity at pH 6.0); Fusarium subglutinans [Hamdy 2008]
- 6 (optimal pH value for enzyme production in culture); Lactiplantibacillus plantarum [Ayed 2002]
- 6 (pH optimum for both enzymes produced under solid-state and submerged fermentations); Aspergillus niger [Renovato 2011]
- 6 (pI 4.3); Aspergillus niger [Barthomeuf 1994]
- 6 (recombinant enzyme); Aspergillus oryzae [Koseki 2018]
- 6 (tannase activity, strain N888); Aspergillus niger [Aguilar 2001]
- 6-7 (isoforms Tan1, Tan2); Clostridium butyricum [Ristinmaa 2022]
- 6.2; Aspergillus niger [Yao 2014b]
- 6.4; uncultured bacterium [Yao 2011]
- 6.4 (free enzyme); uncultured bacterium, Aspergillus tubingensis [Yao 2014a, Wu 2016]
- 6.5; Paecilomyces variotii, Hyalopus sp. [Battestin 2007c, Mahapatra 2009, Yao 2014b]
- 6.6 (optimal growth and enzyme production pH value); Aspergillus japonicus [Aguilar 2001]
- 7; Selenomonas ruminantium, Streptococcus gallolyticus, Escherichia coli [Skene 1995, Jimenez 2014b, Jana 2014]
- 7 (immobilized enzyme); uncultured bacterium, Aspergillus tubingensis [Yao 2014a, Wu 2016]
- 7 (isoform Tan3); Clostridium butyricum [Ristinmaa 2022]
- 7 (purified recombinant tannase); Lactiplantibacillus plantarum [Curiel 2009]
- 7 (recombinant His6-tagged enzyme); Staphylococcus lugdunensis [Chaitanyakumar 2016]
- 7 (recombinant enzyme); Aspergillus niger [Liu 2018]
- 8; Lactiplantibacillus plantarum, Streptomyces sviceus, Bacillus pumilus [Iwamoto 2008, Yao 2014b, Wang 2018, Liang 2020]
- 8 (two pH optima are observed for maximal activity, one at pH 2.0 and the other at a pH 8.0); Aspergillus awamori [Beena 2011]
- 8 (two pH optima, pH 2.0 and pH 8.0, are recorded); Aspergillus awamori [Beena 2010]
- 8.5; Lactiplantibacillus pentosus, Lactiplantibacillus plantarum, Lactiplantibacillus paraplantarum [Ueda 2014]
- 8.5 (optimum 2); Kluyveromyces marxianus [Mahmoud 2018]
- 8.9; Serratia ficaria [Jana 2014]

References:
[Rajakumar 1983] Rajakumar, G.S.; Nandy, S.C. Isolation, purification, and some properties of Penicillium chrysogenum tannase (1983), Appl. Environ. Microbiol., 46, 525-527.
[Deschamps 1983] Deschamps, A.M.; Otuk, G.; Lebeault, J.M. Production of tannase and degradation of chestnut tannin by bacteria (1983), J. Ferment. Technol., 61, 55-59.
[Aoki 1976a] Aoki, K.; Shinke, R.; Nishira, H. Chemical composition and molecular weight of yeast tannase (1976), Agric. Biol. Chem., 40, 297-302.
[Aoki 1976b] Aoki, K.; Shinke, R.; Nishira, H. Purification and some properties of yeast tannase (1976), Agric. Biol. Chem., 40, 79-85.
[Yamada 1968a] Yamada, H.; Adachi, O.; Watanabe, M.; Sato, N. Studies on fungal tannase. Part I. Formation, purification and catalytic properties of tannase of Aspergillus flavus (1968), Agric. Biol. Chem., 32, 1070-1078.
[Adachi 1968] Adachi, O.; Watanabe, M.; Yamada, H. Studies on fungal tannase. Part II. Physicochemical properties of tannase of Aspergillus flavus (1968), Agric. Biol. Chem., 32, 1079-1085.
[Iibuchi 1968] Iibuchi, S.; Minoda, Y.; Yamada, K. Studies on tannin acyl hydrolase of microorganisms. Part III. Purification of the enzyme and some proporties of it (1968), Agric. Biol. Chem., 32, 803-809.
[Lekha 1994] Lekha, P.K.; Lonsane, B.K. Comparative titres, location and properties of tannin acyl hydrolase produced by Aspergillus niger PKL 104 in solid-state, liquid surface and submerged fermentations (1994), Proc. Biochem., 29, 497-503.
[Niehaus 1997] Niehaus, J.U.; Gross, G.G. A gallotannin degrading esterase from leaves of pedunculate oak (1997), Phytochemistry, 45, 1555-1560.
[Abdel-Naby 1999] Abdel-Naby, M.A.; Sherif, A.A.; El-Tanash, A.B.; Mankarios, A.T. Immobilization of Aspergillus oryzae tannase and properties of the immobilized enzyme (1999), J. Appl. Microbiol., 87, 108-114.
[Skene 1995] Skene, I.K.; Brooker, J.D. Characterization of tannin acylhydrolase activity in the ruminal bacterium Selenomonas ruminantium (1995), Anaerobe, 1, 321-327.
[Barthomeuf 1994] Barthomeuf, C.; Regerat, F.; Pourrat, H. Production, purification and characterization of a tannase from Aspergillus niger LCF 8 (1994), J. Ferment. Bioeng., 77, 320-323.
[Hatamoto 1996] Hatamoto, O.; Watarai, T.; Kikuchi, M.; Mizusawa, K.; Sekine, H. Cloning and sequencing of the gene encoding tannase and a structural study of the tannase subunit from Aspergillus oryzae (1996), Gene, 175, 215-221.
[Saxena 2004] Saxena, S.; Saxena, R.K. Statistical optimization of tannase production from Penicillium variable using fruits (chebulic myrobalan) of Terminalia chebula (2004), Biotechnol. Appl. Biochem., 39, 99-106.
[Yu 2003] Yu, X.W.; Li, Y.Q.; Wang, C.X.; Wu, D. Immobilization of tannase by microencapsulation and its kinetic characteristics (2003), Biotechnol. Appl. Biochem., 40, 151-155.
[Ayed 2002] Ayed, L.; Hamdi, M. Culture conditions of tannase production of Lactobacillus plantarum (2002), Biotechnol. Lett., 24, 1763-1765.
[Aguilar 2001] Aguilar, C.N.; Gutierrez-Sanchez, G. Review: sources, properties, applications and potential uses of tannin acyl hydrolase (2001), Food Sci. Technol. Int., 7, 373-382.
[Mondal 2000] Mondal, K.C.; Pati, B.R. Studies on the extracellular tannase from newly isolated Bacillus licheniformis KBR 6 (2000), J. Basic Microbiol., 40, 223-232.
[Banerjee 2001] Banerjee, D.; Mondal, K.C.; Pati, B.R. Production and characterization of extracellular and intracellular tannase from newly isolated Aspergillus aculeatus DBF 9 (2001), J. Basic Microbiol., 41, 313-318.
[Bhardwaj 2003] Bhardwaj, R.; Singh, B.; Bhat, T.K. Purification and characterization of tannin acyl hydrolase from Aspergillus niger MTCC 2425 (2003), J. Basic Microbiol., 43, 449-461.
[Mukherjee 2004] Mukherjee, G.; Banerjee, R. Biosynthesis of tannase and gallic acid from tannin rich substrates by Rhizopus oryzae and Aspergillus foetidus (2004), J. Basic Microbiol., 44, 42-48.
[Mondal 2001] Mondal, K.C.; Banerjee, D.; Banerjee, R.; Pati, B.R. Production and characterization of tannase from Bacillus cereus KBR9 (2001), J. Gen. Appl. Microbiol., 47, 263-267.
[Ramirez-Coronel 2003] Ramirez-Coronel, M.A.; Viniegra-Gonzalez, G.; Darvill, A.; Augur, C. A novel tannase from Aspergillus niger with beta-glucosidase activity (2003), Microbiology, 149, 2941-2946.
[Mahendran 2006] Mahendran, B.; Raman, N.; Kim, D.J. Purification and characterization of tannase from Paecilomyces variotii: hydrolysis of tannic acid using immobilized tannase (2006), Appl. Microbiol. Biotechnol., 70, 444-450.
[Sabu 2005] Sabu, A.; Kiran, G.S.; Pandey, A. Purification and characterization of tannin acyl hydrolase from Aspergillus niger ATCC 16620 (2005), Food Technol. Biotechnol., 43, 133-138.
[Rana 2005] Rana, N.K.; Bhat, T.K. Effect of fermentation system on the production and properties of tannase of Aspergillus niger van Tieghem MTCC 2425 (2005), J. Gen. Appl. Microbiol., 51, 203-212.
[Batra 2005a] Batra, A.; Saxena, R.K. Potential tannase producers from the genera Aspergillus and Penicillium (2005), Proc. Biochem., 40, 1553-1557.
[Batra 2005b] Batra, A.; Saxena, R.K. Potential tannase producers from the genera Aspergillus and Penicillium (2005), Process Biochem., 40, 1553-1557.
[Mahapatra 2005] Mahapatra, K.; Nanda, R.K.; Bag, S.S.; Banerjee, R.; Pandey, A.; Szakacs, G. Purification, characterization and some studies on secondary structure of tannase from Aspergillus awamori Nakazawa (2005), Process Biochem., 40, 3251-3254.
[Zhong 2004] Zhong, X.; Peng, L.; Zheng, S.; Sun, Z.; Ren, Y.; Dong, M.; Xu, A. Secretion, purification, and characterization of a recombinant Aspergillus oryzae tannase in Pichia pastoris (2004), Protein Expr. Purif., 36, 165-169.
[Banerjee 2007a] Banerjee, D.; Mondal, K.C.; Pati, B.R. Tannase production by Aspergillus aculeatus DBF9 through solid-state fermentation (2007), Acta Microbiol. Immunol. Hung., 54, 159-166.
[Kasieczka-Burnecka 2007] Kasieczka-Burnecka, M.; Kuc, K.; Kalinowska, H.; Knap, M.; Turkiewicz, M. Purification and characterization of two cold-adapted extracellular tannin acyl hydrolases from an Antarctic strain Verticillium sp. P9 (2007), Appl. Microbiol. Biotechnol., 77, 77-89.
[Murugan 2007] Murugan, K.; Saravanababu, S.; Arunachalam, M. Screening of tannin acyl hydrolase (E.C.3.1.1.20) producing tannery effluent fungal isolates using simple agar plate and SmF process (2007), Biores. Technol., 98, 946-949.
[Sharma 2007] Sharma, S.; Agarwal, L.; Saxena, R.K. Purification, immobilization and characterization of tannase from Penicillium variable (2007), Biores. Technol., 99, 2544-2551.
[Battestin 2007b] Battestin, V.; Macedo, G.A. Purification and biochemical characterization of tannase from a newly isolated strain of Paecilomyces variotii (2007), Food Biotechnol., 21, 207-216.
[Battestin 2007c] Battestin, V.; Pinto, G.A.; Macedo, G.A. Biochemical characterization of tannases from Paecilomyces variotii and Aspergillus niger (2007), Food Sci. Biotechnol., 16, 243-248.
[Rodriguez 2008] Rodriguez, H.; de Las Rivas, B.; Gomez-Cordoves, C.; Munoz, R. Characterization of tannase activity in cell-free extracts of Lactobacillus plantarum CECT 748(T) (2008), Int. J. Food Microbiol., 121, 92-98.
[Mohapatra 2007] Mohapatra, P.K.; Mondal, K.C.; Pati, B.R. Production of tannase by the immobilized cells of Bacillus licheniformis KBR6 in Ca-alginate beads (2007), J. Appl. Microbiol., 102, 1462-1467.
[Li 2006] Li, M.; Kai, Y.; Qiang, H.; Dongying, J. Biodegradation of gallotannins and ellagitannins (2006), J. Basic Microbiol., 46, 68-84.
[Mukherjee 2007] Mukherjee, G.; Banerjee, R. Some properties of the food processing enzyme tannase produced in a bioreactor by Aspergillus foetidus (2007), J. Food Sci. Technol., 44, 289-292.
[Banerjee 2007b] Banerjee, D.; Pati, B.R. Optimization of tannase production by Aureobasidium pullulans DBS66 (2007), J. Microbiol. Biotechnol., 17, 1049-1053.
[Lu 2007] Lu, M.; Chen, C. Enzymatic tannase treatment of green tea increases in vitro inhibitory activity against N-nitrosation of dimethylamine (2007), Process Biochem., 42, 1285-1290.
[Mukherjee 2006] Mukherjee, G.; Banerjee, R. Effects of temperature, pH and additives on the activity of tannase produced by a co-culture of Rhizopus oryzae and Aspergillus foetidus (2006), World J. Microbiol. Biotechnol., 22, 207-212.
[Yu 2007] Yu, X.; Li, Y.; Zhou, S.; Zheng, Y. Synthesis of propyl gallate by mycelium-bound tannase from Aspergillus niger in organic solvent (2007), World J. Microbiol. Biotechnol., 23, 1091-1098.
[Sharma 2008] Sharma, S.; Agarwal, L.; Saxena, R.K. Purification, immobilization and characterization of tannase from Penicillium variable (2008), Bioresour. Technol., 99, 2544-2551.
[Costa 2008] Costa, A.M.; Ribeiro, W.X.; Kato, E.; Monteiro, A.R.; Peralta, R.M. Production of tannase by Aspergillus tamarii in submerged cultures (2008), Braz. Arch. Biol. Technol., 51, 399-404.
[Naidu 2008a] Naidu, R.B.; Saisubramanian, N.; Selvakumar, D.; Janardhanan, S.; Puvanakrishnan, R. Partial purification of tannase from Aspergillus foetidus by aqueous two phase extraction and its characterization (2008), Curr. Trends Biotechnol. Pharm., 2, 201-207.
[Lu 2008] Lu, M.; Chen, C. Enzymatic modification by tannase increases the antioxidant activity of green tea (2008), Food Res. Int., 41, 130-137.
[Yu 2008] Yu, X.; Li, Y. Expression of Aspergillus oryzae tannase in Pichia pastoris and its application in the synthesis of propyl gallate in organic solvent (2008), Food Technol. Biotechnol., 46, 80-85.
[Iwamoto 2008] Iwamoto, K.; Tsuruta, H.; Nishitaini, Y.; Osawa, R. Identification and cloning of a gene encoding tannase (tannin acylhydrolase) from Lactobacillus plantarum ATCC 14917(T) (2008), Syst. Appl. Microbiol., 31, 269-277.
[Chhokar 2010a] Chhokar, V.; Sangwan, M.; Beniwal, V.; Nehra, K.; Nehra, K.S. Effect of additives on the activity of tannase from Aspergillus awamori MTCC9299 (2010), Appl. Biochem. Biotechnol., 160, 2256-2264.
[Curiel 2009] Curiel, J.A.; Rodriguez, H.; Acebron, I.; Mancheno, J.M.; De Las Rivas, B.; Munoz, R. Production and physicochemical properties of recombinant Lactobacillus plantarum tannase (2009), J. Agric. Food Chem., 57, 6224-6230.
[Mahapatra 2009] Mahapatra, S.; Banerjee, D. Extracellular tannase production by endophyitc Hyalopus sp (2009), J. Gen. Appl. Microbiol., 55, 255-259.
[Mata-Gomez 2009] Mata-Gomez, M.; Rodriguez, L.V.; Ramos, E.L.; Renovato, J.; Cruz-Hernandez, M.A.; Rodriguez, R.; Contreras, J.; Aguilar, C.N. A novel tannase from the xerophilic fungus Aspergillus niger GH1 (2009), J. Microbiol. Biotechnol., 19, 987-996.
[Hamdy 2008] Hamdy, H. Purification and characterisation of a newly isolated stable long-life Tannase produced by F. subglutinans (Wollenweber and Reinking) Nelson et al (2008), J. Pharm. Innov., 3, 142-151.
[Boeer 2009] Boeer, E.; Bode, R.; Mock, H.P.; Piontek, M.; Kunze, G. Atan1p-an extracellular tannase from the dimorphic yeast Arxula adeninivorans: molecular cloning of the ATAN1 gene and characterization of the recombinant enzyme (2009), Yeast, 26, 323-337.
[Beena 2011] Beena, P.S.; Basheer, S.M.; Bhat, S.G.; Bahkali, A.H.; Chandrasekaran, M. Propyl gallate synthesis using acidophilic tannase and simultaneous production of tannase and gallic acid by marine Aspergillus awamori BTMFW032 (2011), Appl. Biochem. Biotechnol., 164, 612-628.
[Ramos 2011] Ramos, E.L.; Mata-Gomez, M.A.; Rodriguez-Duran, L.V.; Belmares, R.E.; Rodriguez-Herrera, R.; Aguilar, C.N. Catalytic and thermodynamic properties of a tannase produced by Aspergillus niger GH1 grown on polyurethane foam (2011), Appl. Biochem. Biotechnol., 165, 1141-1151.
[Renovato 2011] Renovato, J.; Gutierrez-Sanchez, G.; Rodriguez-Duran, L.V.; Bergman, C.; Rodriguez, R.; Aguilar, C.N. Differential properties of Aspergillus niger tannase produced under solid-state and submerged fermentations (2011), Appl. Biochem. Biotechnol., 165, 382-395.
[Chhokar 2010b] Chhokar, V.; Seem, S.; Beniwal, V.; Salar, R.; Nehra, K.; Kumar, A.; Rana, J. Purification and characterization of extracellular tannin acyl hydrolase from Aspergillus heteromorphus MTCC 8818 (2010), Biotechnol. Bioprocess Eng., 15, 793-799.
[Abdel-Nabey 2011] Abdel-Nabey, M.; Sherief, A.; EL-Tanash, A. Tannin biodegradation and some factors affecting tannase production by two Aspergillus sp. (2011), Biotechnology, 10, 149-158.
[Yao 2011] Yao, J.; Fan, X.J.; Lu, Y.; Liu, Y.H. Isolation and characterization of a novel tannase from a metagenomic library (2011), J. Agric. Food Chem., 59, 3812-3818.
[Raghuwanshi 2011] Raghuwanshi, S.; Dutt, K.; Gupta, P.; Misra, S.; Saxena, R.K. Bacillus sphaericus: the highest bacterial tannase producer with potential for gallic acid synthesis (2011), J. Biosci. Bioeng., 111, 635-640.
[Beena 2010] Beena, P.S.; Soorej, M.B.; Elyas, K.K.; Sarita, G.B.; Chandrasekaran, M. Acidophilic tannase from marine Aspergillus awamori BTMFW032 (2010), J. Microbiol. Biotechnol., 20, 1403-1414.
[Goncalves 2011] Goncalves, H.; Riul, A.; Terenzi, H.; Jorge, J.; Guimaraes, L. Extracellular tannase from Emericella nidulans showing hypertolerance to temperature and organic solvents (2011), J. Mol. Catal. B, 71, 29-35.
[Sharma 2011] Sharma, K.; John, P. Purification and characterization of tannase and tannase gene from Enterobacter sp. (2011), Process Biochem., 46, 240-244.
[Ordonez 2011] Ordonez, R.; Colombo, I.; Alberto, M.; Isla, M. Production of tannase from wood-degrading fungus using as substrate plant residues: purification and characterization (2011), World J. Microbiol. Biotechnol., 27, 2325-2333.
[Wu 2013] Wu, M.; Peng, X.; Wen, H.; Wang, Q.; Chen, Q.; McKinstry, W.J.; Ren, B. Expression, purification, crystallization and preliminary X-ray analysis of tannase from Lactobacillus plantarum (2013), Acta Crystallogr. Sect. F, 69, 456-459.
[Zakipour-Molkabadi 2013] Zakipour-Molkabadi, E.; Hamidi-Esfahani, Z.; Sahari, M.A.; Azizi, M.H. Improvement of strain Penicillium sp. EZ-ZH190 for tannase production by induced mutation (2013), Appl. Biochem. Biotechnol., 171, 1376-1389.
[Jimenez 2014a] Jimenez, N.; Esteban-Torres, M.; Mancheno, J.M.; de Las Rivas, B.; Munoz, R. Tannin degradation by a novel tannase enzyme present in some Lactobacillus plantarum strains (2014), Appl. Environ. Microbiol., 80, 2991-2997.
[Jimenez 2014b] Jimenez, N.; Barcenilla, J.M.; de Felipe, F.L.; de Las Rivas, B.; Munoz, R. Characterization of a bacterial tannase from Streptococcus gallolyticus UCN34 suitable for tannin biodegradation (2014), Appl. Microbiol. Biotechnol., 98, 6329-6337.
[Gayen 2013] Gayen, S.; Ghosh, U. Purification and characterization of tannin acyl hydrolase produced by mixed solid state fermentation of wheat bran and marigold flower by Penicillium notatum NCIM 923 (2013), BioMed Res. Int., 2013, 596380.
[Jana 2014] Jana, A.; Halder, S.K.; Banerjee, A.; Paul, T.; Pati, B.R.; Mondal, K.C.; Das Mohapatra, P.K. Biosynthesis, structural architecture and biotechnological potential of bacterial tannase: a molecular advancement (2014), Biores. Technol., 157, 327-340.
[Ueda 2014] Ueda, S.; Nomoto, R.; Yoshida, K.; Osawa, R. Comparison of three tannases cloned from closely related Lactobacillus species: L. plantarum, L. paraplantarum, and L. pentosus (2014), BMC Microbiol., 14, 87.
[Mizuno 2014] Mizuno, T.; Shiono, Y.; Koseki, T. Biochemical characterization of Aspergillus oryzae native tannase and the recombinant enzyme expressed in Pichia pastoris (2014), J. Biosci. Bioeng., 118, 392-395.
[Yao 2014a] Yao, J.; Chen, Q.; Zhong, G.; Cao, W.; Yu, A.; Liu, Y. Immobilization and characterization of tannase from a metagenomic library and its use for removal of tannins from green tea infusion (2014), J. Microbiol. Biotechnol., 24, 80-86.
[Yao 2014b] Yao, J.; Guo, G.; Ren, G.; Liu, Y. Production, characterization and applications of tannase (2014), J. Mol. Catal. B, 101, 137-147.
[Zhang 2014] Zhang, S.; Chen, S.; Huang, J.; Lin, J.; Nong, J.; Zhu, H.; Cao, Y. Preparation and properties of high activity tannase with Aspergillus niger T3-5-1 (2014), Mod. Food Sci. Technol., 30, 137-143.
[Cavalcanti 2018] Cavalcanti, R.M.F.; Jorge, J.A.; Guimaraes, L.H.S. Characterization of Aspergillus fumigatus CAS-21 tannase with potential for propyl gallate synthesis and treatment of tannery effluent from leather industry (2018), 3 Biotech, 8, 270 .
[Roy 2018] Roy, S.; Parvin, R.; Ghosh, S.; Bhattacharya, S.; Maity, S.; Banerjee, D. Occurrence of a novel tannase (tanBLP) in endophytic Streptomyces sp. AL1L from the leaf of Ailanthus excelsa Roxb (2018), 3 Biotech, 8, 33 .
[Kumar 2016] Kumar, M.; Singh, A.; Beniwal, V.; Salar, R.K. Improved production of tannase by Klebsiella pneumoniae using Indian gooseberry leaves under submerged fermentation using Taguchi approach (2016), AMB Express, 6, 46 .
[Chaitanyakumar 2016] Chaitanyakumar, A.; Anbalagan, M. Expression, purification and immobilization of tannase from Staphylococcus lugdunensis MTCC 3614 (2016), AMB Express, 6, 89 .
[Wang 2018] Wang, D.; Liu, Y.; Lv, D.; Hu, X.; Zhong, Q.; Zhao, Y.; Wu, M. Substrates specificity of tannase from Streptomyces sviceus and Lactobacillus plantarum (2018), AMB Express, 8, 147 .
[Koseki 2017] Koseki, T.; Otsuka, M.; Mizuno, T.; Shiono, Y. Mutational analysis of Kex2 recognition sites and a disulfide bond in tannase from Aspergillus oryzae (2017), Biochem. Biophys. Res. Commun., 482, 1165-1169 .
[Wu 2016] Wu, C.; Xu, C.; Ni, H.; Yang, Q.; Cai, H.; Xiao, A. Preparation and characterization of tannase immobilized onto carboxyl-functionalized superparamagnetic ferroferric oxide nanoparticles (2016), Biores. Technol., 205, 67-74 .
[Mahmoud 2018] Mahmoud, A.E.; Fathy, S.A.; Rashad, M.M.; Ezz, M.K.; Mohammed, A.T. Purification and characterization of a novel tannase produced by Kluyveromyces marxianus using olive pomace as solid support, and its promising role in gallic acid production (2018), Int. J. Biol. Macromol., 107, 2342-2350 .
[Abdel-Naby 2016] Abdel-Naby, M.A.; El-Tanash, A.B.; Sherief, A.D. Structural characterization, catalytic, kinetic and thermodynamic properties of Aspergillus oryzae tannase (2016), Int. J. Biol. Macromol., 92, 803-811 .
[Sharma 2017] Sharma, D.; Mal, G.; Kannan, A.; Bhar, R.; Sharma, R.; Singh, B. Degradation of euptox A by tannase-producing rumen bacteria from migratory goats (2017), J. Appl. Microbiol., 123, 1194-1202 .
[Koseki 2018] Koseki, T.; Ichikawa, K.; Sasaki, K.; Shiono, Y. Characterization of a novel Aspergillus oryzae tannase expressed in Pichia pastoris (2018), J. Biosci. Bioeng., 126, 553-558 .
[Fuentes-Garibay 2015] Fuentes-Garibay, J.A.; Aguilar, C.N.; Rodriguez-Herrera, R.; Guerrero-Olazaran, M.; Viader-Salvado, J.M. Tannase sequence from a xerophilic Aspergillus niger strain and production of the enzyme in Pichia pastoris (2015), Mol. Biotechnol., 57, 439-447 .
[Liu 2018] Liu, F.; Wang, B.; Ye, Y.; Pan, L. High level expression and characterization of tannase tan7 using Aspergillus niger SH-2 with low-background endogenous secretory proteins as the host (2018), Protein Expr. Purif., 144, 71-75 .
[Liang 2020] Liang, W.; Xiong, T.; Wang, X.; Deng, H.; Bai, Y.; Fan, T.P.; Zheng, X.; Cai, Y. A novel feruloyl esterase with high rosmarinic acid hydrolysis activity from Bacillus pumilus W3 (2020), Int. J. Biol. Macromol., 161, 525-530.
[Ristinmaa 2022] Ristinmaa, A.S.; Coleman, T.; Cesar, L.; Langborg Weinmann, A.; Mazurkewich, S.; Braenden, G.; Hasani, M.; Larsbrink, J. Structural diversity and substrate preferences of three tannase enzymes encoded by the anaerobic bacterium Clostridium butyricum (2022), J. Biol. Chem., 298, 101758.